MPP-processed-mitochonrial-proteins (cpd36962) in ModelSEED biochemistry

Synonyms: an MPP-processed mitochondrial protein

MetaCyc MPP-processed-mitochonrial-proteins

Formed in:
- H2O + Mitochondrial-Preproteins <=> Peptides-holder + MPP-processed-mitochonrial-proteins (rxn41382, EC 3.4.24.64)
Consumed in:
- H2O + MPP-processed-mitochonrial-proteins <=> Octapeptides + Processed-Mitochondrial-Proteins (rxn43060, EC 3.4.24.59)
- H2O + MPP-processed-mitochonrial-proteins <=> Processed-Mitochondrial-Proteins + Peptides-holder (rxn48539, EC 3.4.11.26)